RHEA:82327: a 3-O-[beta-D-galactosyl-(1->3)-N-acetyl-alpha-D-galactosaminyl]-L-threonyl-[protein] + 3'-phosphoadenylyl sulfate = a 3-O-[3'-O-sulfo-beta-D-galactosyl-(1->3)-N-acetyl-alpha-D-galactosaminyl]-L-threonyl-[protein] + adenosine 3',5'-bisphosphate + H(+)

Left side:
- a 3-O-[beta-D-galactosyl-(1->3)-N-acetyl-alpha-D-galactosaminyl]-L-threonyl-[protein]: GENERIC:13923; reactive part a 3-O-[beta-D-galactosyl-(1->3)-N-acetyl-alpha-D-galactosaminyl]-L-threonine residue (CHEBI:137950)
- 3'-phosphoadenylyl sulfate [3'-phosphonato-5'-adenylyl sulfate(4−)]: CHEBI:58339; formula C10H11N5O13P2S, charge -4; SMILES Nc1ncnc2c1ncn2[C@@H]1O[C@H](COP(=O)([O-])OS(=O)(=O)[O-])[C@@H](OP(=O)([O-])[O-])[C@H]1O
Right side:
- a 3-O-[3'-O-sulfo-beta-D-galactosyl-(1->3)-N-acetyl-alpha-D-galactosaminyl]-L-threonyl-[protein]: GENERIC:19865; reactive part a 3-O-[3'-O-sulfo-beta-D-galactosyl-(1->3)-N-acetyl-alpha-D-galactosaminyl]-L-threonine residue (CHEBI:232295)
- adenosine 3',5'-bisphosphate [adenosine 3',5'-bismonophosphate(4−)]: CHEBI:58343; formula C10H11N5O10P2, charge -4; SMILES Nc1ncnc2c1ncn2[C@@H]1O[C@H](COP(=O)([O-])[O-])[C@@H](OP(=O)([O-])[O-])[C@H]1O
- H(+) [hydron]: CHEBI:15378; formula H, charge 1; SMILES [H+]
Reaction SMILES (left to right): *N[C@H](C(*)=O)[C@@H](C)O[C@H]1O[C@H](CO)[C@H](O)[C@H](O[C@@H]2O[C@H](CO)[C@H](O)[C@H](O)[C@H]2O)[C@H]1NC(C)=O.NC1=NC=NC2=C1N=CN2[C@@H]1O[C@H](COP(=O)([O-])OS(=O)(=O)[O-])[C@@H](OP(=O)([O-])[O-])[C@H]1O>>*N[C@H](C(*)=O)[C@@H](C)O[C@H]1O[C@H](CO)[C@H](O)[C@H](O[C@@H]2O[C@H](CO)[C@H](O)[C@H](OS(=O)(=O)[O-])[C@H]2O)[C@H]1NC(C)=O.NC1=NC=NC2=C1N=CN2[C@@H]1O[C@H](COP(=O)([O-])[O-])[C@@H](OP(=O)([O-])[O-])[C@H]1O.[H+]
Status: approved, chemically balanced.

Literature: PMID:34954141, PMID:11333265, PMID:14701868
